Caption: Functional network predicted from the genes expressed differentially during Cr (VI) stress in rice (For detail pathway please visit http://www.nbri.res.in/chromiumpathway/Cr_final.html). The rice variety IR-64 was germinated and allowed to grow for 5 d at 37°C and then transferred to Hewitt solution for growth. After 10 d of growth, seedlings of uniform size and growth were treated with 100 μM of Cr (VI) under standard physiological conditions. The microarray was performed using one-cycle target labeling and control reagents (Affymetrix, USA) using 5 μg RNA The hybridization data were analyzed using dCHIP software. The differentially expressed transcripts ranked by the magnitude of the moderated t-statistic determined from the statistical analysis were analyzed for cellular pathway and transcriptome interactions using the program Pathway Studio (Ariadne Genomics, USA). The pathway diagram was further filtered to show the proteins involved in cellular processes associated with the Cr response network.
Paper: Transcriptomic and metabolomic shifts in rice roots in response to Cr (VI) stress. Sonali Dubey, et al. BMC Genomics. 2010;11:648-648. PMC3224690, Figure 6
Pathway figure: Functional network predicted from the genes expressed differentially during Cr (VI) stress in rice (For detail pathway please visit http://www.nbri.res.in/chromiumpathway/Cr_final.html)
